An enzyme

## Reaction
UDP-alpha-D-galactose + an N-acetyl-beta-D-galactosaminyl-(1->4)-[alpha-N-acetylneuraminyl-(2->3)]-beta-D-galactosyl-(1->4)-beta-D-glucosyl-(1<->1)-ceramide = UDP + a beta-D-galactosyl-(1->3)-N-acetyl-beta-D-galactosaminyl-(1->4)-[alpha-N-acetylneuraminyl-(2->3)]-beta-D-galactosyl-(1->4)-beta-D-glucosyl-(1<->1)-ceramide

## Reactions in KEGG
UDP-alpha-D-galactose + GD2 <=> UDP + GD1b (R05110)
UDP-alpha-D-galactose + GA2 <=> UDP + GA1 (R05111)
UDP-D-galactose + GM2 <=> UDP + GM1 (R05941)
UDP-D-galactose + GD2 <=> UDP + GD1b (R05948)
UDP-D-galactose + GT2 <=> UDP + GT1c (R05953)
UDP-D-galactose + GA2 <=> UDP + Asialo-GM1 (R05956)
UDP-D-galactose + G13350 <=> UDP + G13351 (R13391)
UDP-alpha-D-galactose + N-Acetyl-D-galactosaminyl-(N-acetylneuraminyl)-D-galactosyl-D-glucosylceramide <=> UDP + D-Galactosyl-N-acetyl-D-galactosaminyl-(N-acetylneuraminyl)-D-galactosyl-D-glucosylceramide (R04631)

## Substrates
UDP-alpha-D-galactose; N-acetyl-beta-D-galactosaminyl-(1->4)-[alpha-N-acetylneuraminyl-(2->3)]-beta-D-galactosyl-(1->4)-beta-D-glucosyl-(1<->1)-ceramide

## Products
UDP; beta-D-galactosyl-(1->3)-N-acetyl-beta-D-galactosaminyl-(1->4)-[alpha-N-acetylneuraminyl-(2->3)]-beta-D-galactosyl-(1->4)-beta-D-glucosyl-(1<->1)-ceramide

## Pathways
Glycosylphosphatidylinositol (GPI)-anchor biosynthesis (map00563)
Glycosphingolipid biosynthesis - ganglio series (map00604)
Metabolic pathways (map01100)

Name of this enzyme: ganglioside galactosyltransferase
EC 2.4.1.62
Class: Transferases > Glycosyltransferases > Hexosyltransferases
Systematic name: UDP-alpha-D-galactose:N-acetyl-beta-D-galactosaminyl-(1->4)-[alpha-N-acetylneuraminyl-(2->3)]-beta-D-galactosyl-(1->4)-beta-D-glucosyl-(1<->1)-ceramide 3-beta-D-galactosyltransferase
Also called: UDP-galactose---ceramide galactosyltransferase; uridine diphosphogalactose-ceramide galactosyltransferase; UDP galactose-LAC Tet-ceramide alpha-galactosyltransferase; UDP-galactose-GM2 galactosyltransferase; uridine diphosphogalactose-GM2 galactosyltransferase; uridine diphosphate D-galactose:glycolipid galactosyltransferase; UDP-galactose:N-acetylgalactosaminyl-(N-acetylneuraminyl) galactosyl-glucosyl-ceramide galactosyltransferase; UDP-galactose-GM2 ganglioside galactosyltransferase; GM1-synthase; UDP-galactose:N-acetyl-D-galactosaminyl-(N-acetylneuraminyl)-D-galactosyl-D-glucosyl-N-acylsphingosine beta-1,3-D-galactosyltransferase; UDP-galactose:N-acetyl-D-galactosaminyl-(N-acetylneuraminyl)-D-galactosyl-(1->4)-beta-D-glucosyl-N-acylsphingosine 3-beta-D-galactosyltransferase

## Comment
The substrate is also known as gangloside GM2, the product as gangloside GM1a

## Orthologs
beta-1,3-galactosyltransferase / beta-1,3-N-acetylglucosaminyltransferase (BRN, K02175)
ganglioside galactosyltransferase (B3GALT4, K00715): human B3GALT4

## History
EC 2.4.1.62 created 1972, modified 2013

## References
Basu S et al. Conversion of Tay-Sachs ganglioside to monosialoganglioside by brain uridine diphosphate D-galactose: glycolipid galactosyltransferase. J Biol Chem 240:4115-7 (1965) PMID:5842076
Yip GB and Dain JA. The enzymic synthesis of ganglioside. II. UDP-galactose: N-acetylgalactosaminyl-(N-acetylneuraminyl)galactosyl-glucosyl-ceramide galactosyltransferase in rat brain. Biochim Biophys Acta 206:252-60 (1970) PMID:4987145
Yip MC and Dain JA. Frog brain uridine diphosphate galactose-N-acetylgalactosaminyl-N-acetylneuraminylgalactosylglucosylceram ide galactosyltransferase. Biochem J 118:247-52 (1970) PMID:5484669
